Archaeal dolichyl phosphate
KEGG compound C21212
Also called: Dolichyl phosphate

Properties:
Formula: C20H39O4P(C5H8)n

Reactions:
UDP-N-acetyl-alpha-D-glucosamine + Archaeal dolichyl phosphate <=> UDP + Archaeal dolichyl N-acetyl-alpha-D-glucosaminyl phosphate (R01008, EC 2.4.1.153)

Classification:
Lipids > PR  Prenol lipids > PR03 Polyprenols > PR0308 Dolichol monophosphates

Comment:
n = 7-8
Dolichyl phosphate (eucaryotic)

Cross-references:
PubChem: 315431327
